EC 3.6.1.13: ADP-ribose diphosphatase (BRENDA) (part 2 of 5)
Reaction: ADP-D-ribose + H2O = AMP + D-ribose 5-phosphate

Metals and ions:
- the ADPR-hydrolysis reaction of ADPRase from Thermus thermophilus strain HB8 (TtADPRase) requires divalent metal cations such as Mn2+, Zn2+, or Mg2+ as cofactors; Thermus thermophilus [Furuike 2016]
- Co2+ (absolute requirement for divalent metal ion is satisfied by Mn2+, Co2+ or Mg2+); Oryctolagus cuniculus [Doherty 1962]
- Co2+ (marginally effective in activation); Homo sapiens [Carloto 2006]
- Mg2+; Rattus norvegicus, Homo sapiens, Francisella tularensis, Synechocystis sp. [Fernandez 1996, Yu 2007, Huang 2008]
- Mg2+ (1 mM required for optimal activity); Homo sapiens [Yang 2000]
- Mg2+ (5 mM required for optimal activity); Mus musculus [Yang 2000]
- Mg2+ (ADPRibase-I is highly specific for ADPribose and IDPribose in presence of Mg2+, but active also on non-reducing ADP-hexoses and dinucleotides when Mg2+ is replaced with Mn2+. ADPRibase-Mn is a Mn2+-dependent diphosphatase active on ADPribose and IDPribose, dinucleotides and CDP alcohols. ADPribase-II is a rather unspecific diphosphatase that, with Mg2+, is active on AMP or IMP containing NDP sugars and dinucleotides, and with Mn2+ also active on non-adenine NDP-sugars and CDP-alcohols); Rattus norvegicus [Canales 1995]
- Mg2+ (NUDT9 shows a strong activity against ADP-ribose in the presence of Mg2+, NUDT9 does not hydrolyze NADH and FAD in presence of Mg2+, but if the cofactor used is Mn2+); Homo sapiens [Debar 2023]
- Mg2+ (absolute requirement for divalent metal ion is satisfied by Mn2+, Co2+ or Mg2+); Oryctolagus cuniculus [Doherty 1962]
- Mg2+ (absolutely required, activates at 5 mM); Autographa californica multiple nucleopolyhedrovirus [Ge 2007]
- Mg2+ (activates); Homo sapiens [Kim 1980, Lin 2001]
- Mg2+ (binding structure, overview); Thermus thermophilus [Wakamatsu 2008]
- Mg2+ (can partly substitue for Mn2+. NUDT6 can hydrolyze NADH and FAD with either Mg2+ or Mn2+, while NAD+ and ADPR can be hydrolyzed only in presence of Mn2+); Homo sapiens [Debar 2023]
- Mg2+ (dependent on); Escherichia coli [Gabelli 2002]
- Mg2+ (dependent on Mg2+ or Zn2+); Thermus thermophilus [Yoshiba 2003]
- Mg2+ (divalent cation required, Mg2+ is most effective); Synechococcus sp. [Okuda 2004]
- Mg2+ (divalent cation required, Mg2+ is most effective, ADP-ribose pyrophosphatase Sll1054); Synechocystis sp. [Okuda 2005]
- Mg2+ (divalent cation required, Mg2+ is most effective, ADP-ribose pyrophosphatase Slr0920); Synechocystis sp. [Okuda 2005]
- Mg2+ (divalent cation required, Mg2+ is most effective, ADP-ribose pyrophosphatase Slr1134); Synechocystis sp. [Okuda 2005]
- Mg2+ (divalent cation required, Mg2+ or Mn2+. Mg2+ is much more effective than Mn2+); Artemia sp. [Fernandez 1996]
- Mg2+ (maximal activity at 16 mM); Homo sapiens [Perraud 2003]
- Mg2+ (maximal activity at 2 mM, Mg2+ or Mn2+ required); Homo sapiens [Ribeiro 2001]
- Mg2+ (optimal activity with 2.5-5 mM Mg2+ or 0.1-0.25 mM Mn2+); Homo sapiens [Gasmi 1999]
- Mg2+ (required); Rattus norvegicus, Methanocaldococcus jannaschii, Homo sapiens, Thermus thermophilus [Bernet 1994, Sheikh 1998, Zha 2008, Zha 2006, Okazaki 2012]
- Mg2+ (strictly requires Mg2+ (more than 1 mM) or Mn2+ for full activity. Treatment with H2O2 changes the specificity of both ADP-ribose activities for the activating divalent cation, giving them a marked preference for Mn2+ and rendering them virtually inactive with Mg2+); Homo sapiens [Carloto 2006]
- Mn2+; Rattus norvegicus [Fernandez 1996]
- Mn2+ (50% of maximal activity at 5 mM); Homo sapiens [Perraud 2003]
- Mn2+ (ADPRibase-I is highly specific for ADPribose and IDPribose in presence of Mg2+, but active also on non-reducing ADP-hexoses and dinucleotides when Mg2+ is replaced with Mn2+. ADPRibase-Mn is a Mn2+-dependent diphosphatase active on ADPribose and IDPribose, dinucleotides and CDP alcohols. ADPribase-II is a rather unspecific diphosphatase that, with Mg2+, is active on AMP or IMP containing NDP sugars and dinucleotides, and with Mn2+ also active on non-adenine NDP-sugars and CDP-alcohols); Rattus norvegicus [Canales 1995]
- Mn2+ (NUDT6 can hydrolyze NADH and FAD with either Mg2+ or Mn2+, while NAD+ and ADPR can be hydrolyzed only in presence of Mn2+); Homo sapiens [Debar 2023]
- Mn2+ (absolute requirement for divalent metal ion is satisfied by Mn2+, Co2+ or Mg2+); Oryctolagus cuniculus [Doherty 1962]
- Mn2+ (activates); Homo sapiens [Lin 2001]
- Mn2+ (activtiy against ADP-ribose is almost abolished in the presence of Mn2+. NUDT9 does not hydrolyze NADH and FAD in presence of Mg2+, but if the cofactor used is Mn2+); Homo sapiens [Debar 2023]
- Mn2+ (can partially replace Mg2+); Rattus norvegicus [Bernet 1994]
- Mn2+ (can partially substitute for Mg2+); Mus musculus, Homo sapiens [Yang 2000]
- Mn2+ (dependent on, dinuclear metal centre); Homo sapiens [Ribeiro 2018]
- Mn2+ (divalent cation required, Mg2+ or Mn2+. Mg2+ is much more effective than Mn2+); Artemia sp. [Fernandez 1996]
- Mn2+ (divalent cation required, Mn2+ results in 22% of the activity observed in presence of Mg2+); Synechococcus sp. [Okuda 2004]
- Mn2+ (maximal activity at 0.02-0.05 mM with a steep decrease at increasing pH-values, Mg2+ or Mn2+ required); Homo sapiens [Ribeiro 2001]
- Mn2+ (optimal activity with 2.5-5 mM Mg2+ or 0.1-0.25 mM Mn2+); Homo sapiens [Gasmi 1999]
- Mn2+ (required); Homo sapiens [Arimori 2011]
- Mn2+ (required for full activity); Danio rerio [Rodrigues 2012]
- Mn2+ (strictly requires Mg2+ or Mn2+ (0.05 mM) for full activity. Treatment with H2O2 changes the specificity of both ADP-ribose activities for the activating divalent cation, giving them a marked preference for Mn2+ and rendering them virtually inactive with Mg2+); Homo sapiens [Carloto 2006]
- Mn2+ (the ADP-ribose pyrophosphatase reaction in crystalline state is conducted by consecutive binding of two Mn(II) ions as cofactors); Thermus thermophilus, Homo sapiens, Escherichia coli, Mycobacterium tuberculosis [Furuike 2016]
- Mn2+ (the ADP-ribose pyrophosphatase reaction in crystalline state is conducted by consecutive binding of two Mn(II) ions as cofactors. Two Mn2+ ions are inserted consecutively into the catalytic center of the ES-state and ligated by Glu86 and Glu82, which are highly conserved among the Nudix family, in the ESM- and ESMM-states); Thermus thermophilus [Furuike 2016]
- Zn2+ (can partially substitute for Mg2+); Mus musculus, Homo sapiens [Yang 2000]
- Zn2+ (dependent on Mg2+ or Zn2+); Thermus thermophilus [Yoshiba 2003]
- Zn2+ (divalent cation required, Zn2+ results in 9% of the activity observed in presence of Mg2+); Synechococcus sp. [Okuda 2004]
- Zn2+ (marginally effective in activation); Homo sapiens [Carloto 2006]
- Zn2+ (required); Thermus thermophilus [Okazaki 2012]

Activators (+):
- nitric oxide (NO stimulates non-enzymatic ADP-ribosylation, at cysteine residues in the presence of reductant, of NUDT5 using ADP-ribose and consequently activates its ADPRase activity. ADPRase activity in J774 macrophage cells is increased by the treatment with SNP, an exogenous NO generator, or TNF-alpha/IFN-gamma, endogenous NO inducers. NO has a regulatory role, overview); Homo sapiens [Yu 2007]

Inhibitors (-):
- no inhibitory effect is observed with 8-oxo-dGMP; Homo sapiens [Ito 2011]
- 1,N6-ethenoNAD+; Oryctolagus cuniculus [Wu 1978]
- 2'-deoxyNAD+; Oryctolagus cuniculus [Wu 1978]
- 3'-deoxyNAD+; Oryctolagus cuniculus [Wu 1978]
- 3-acetylpyridineNAD+; Oryctolagus cuniculus [Wu 1978]
- 5-amino-3-(morpholin-4-yl)-1,2,3-oxadiazol-3-ium (3-morpholinosynonimine increases Km and slightly decreases Vmax); Rattus norvegicus [Ribeiro 1995]
- 8-BromoNAD+; Oryctolagus cuniculus [Wu 1978]
- 8-oxo-dGDP (the ADP-ribose cleavage is competitively inhibited by 8-oxo-dGDP (68% relative cleavage efficiency at 0.01 mM)); Homo sapiens [Ito 2011]
- 8-oxo-dGMP (the ADP-ribose cleavage is competitively inhibited by 8-oxo-dGMP (89% relative cleavage efficiency at 0.01 mM)); Homo sapiens [Ito 2011]
- ADP (potent noncompetitive inhibitor); Homo sapiens [Kim 1998]
- ADP-ribose (the 8-oxo-dGDP cleavage is competitively inhibited by ADP-ribose (22% relative cleavage efficiency at 0.005 mM)); Homo sapiens [Ito 2011]
- AMP; Homo sapiens, Oryctolagus cuniculus [Kim 1980, Wu 1978]
- AMP (the 8-oxo-dGDP cleavage is competitively inhibited by AMP (30% relative cleavage efficiency at 0.005 mM)); Homo sapiens [Ito 2011]
- ATP; Homo sapiens [Kim 1980]
- CuSO4; Oryctolagus cuniculus [Wu 1978]
- F-; Rattus norvegicus, Homo sapiens [Fernandez 1996, Ribeiro 2001, Lin 2001]
- F- (0.010 mM NaF or KF, 50% inhibition. 0.2 mM NaF or KF, complete inhibition); Artemia sp. [Fernandez 1996]
- F- (IC50: 0.02 mM); Homo sapiens [Gasmi 1999]
- fluoride (inhibition of Mg2+-dependent activity of ADP-ribose pyrophosphatase. the Mn2+-dependent activity is not affected by fluoride); Homo sapiens [Carloto 2006]
- fluoride (mixed inhibition mechanism); Thermus thermophilus [Ooga 2005]
- MgCl2; Oryctolagus cuniculus [Wu 1978]
- Mn2+ (above 0.05 mM); Homo sapiens [Carloto 2006]
- MnCl2; Oryctolagus cuniculus [Wu 1978]
- N-acetyl-p-benzoquinoneimine; Rattus norvegicus, Homo sapiens [Ribeiro 1999, Ribeiro 2001]
- N-acetyl-p-benzoquinoneimine (1 mM, almost complete inhibition of activity towards ADPribose. The inhibitor is a useful tool for distinguishing the specific ADP-ribose diphosphatase from the less specific ADP-sugar diphosphatases); Homo sapiens [Lin 2001]
- N-acetyl-p-benzoquinoneimine (decreases Vmax to 30% of control values and increases the Km for ADPribose 2-3fold); Rattus norvegicus [Ribeiro 1997]
- NADH; Oryctolagus cuniculus [Wu 1978]
- NaNO2; Rattus norvegicus [Ribeiro 1995]
- nitroprusside; Rattus norvegicus [Fernandez 1996]
- nitroprusside (nitroprusside in presence of dithiothreitol diminishes Vmax and increases Km); Artemia sp. [Fernandez 1996]
- nitroprusside (sodium nitroprusside increases Km without appreciably affecting Vmax); Rattus norvegicus [Ribeiro 1995]
- NMN; Oryctolagus cuniculus [Wu 1978]
- thionicotinamideNAD+; Oryctolagus cuniculus [Wu 1978]
- thymidine; Oryctolagus cuniculus [Wu 1978]

Ki:
- 0.015 mM for fluoride (25°C, pH 7.6, Ki(2), Ki(1) is 0.15 mM); Thermus thermophilus [Ooga 2005]
- 0.15 mM for fluoride (25°C, pH 7.6, Ki(1), Ki(2) is 0.015 mM); Thermus thermophilus [Ooga 2005]

IC50:
- 0.02 mM for F- (IC50: 0.02 mM); Homo sapiens [Gasmi 1999]

KM:
- effect of N-acetyl-p-benzoquinoneimine on Km; Rattus norvegicus [Ribeiro 1997]
- kinetic analysis, Trp28 and Trp46 function synergistically in substrate binding and catalysis, overview; Homo sapiens [Zha 2008]
- 0.0004 mM for ADPribose (pH 7.5, 37°C); Homo sapiens [Ribeiro 2001]
- 0.0005-0.001 mM for ADPribose (ADPRibase I); Rattus norvegicus [Canales 1995]
- 0.00055 mM for ADPribose; Rattus norvegicus [Ribeiro 1997]
- 0.00058 mM for ADPribose; Rattus norvegicus [Ribeiro 1995]
- 0.0019 mM for ADP-ribose (at pH 8.0 and 37°C); Homo sapiens [Ito 2011]
- 0.002-0.003 mM for ADPribose; Rattus norvegicus [Bernet 1994]
- 0.0035 mM for 8-oxo-dGDP (at pH 10.0 and 37°C); Homo sapiens [Ito 2011]
- 0.0038 mM for 8-oxo-dGDP (at pH 8.0 and 37°C); Homo sapiens [Ito 2011]
- 0.0068 mM for ADPribose; Artemia sp. [Fernandez 1996]
- 0.015-0.03 mM for ADPribose (ADPRibase-Mn); Rattus norvegicus [Canales 1995]
- 0.0169 mM for ADP-ribose (37°C, pH 8.0, AtNUDT2); Arabidopsis thaliana [Ogawa 2005]
- 0.018 mM for ADP-ribose (25°C, pH 7.6, mutant enzyme E70Q); Thermus thermophilus [Ooga 2005]
- 0.0209 mM for ADP-D-ribose (mutant enzyme D164N, at pH 7.0 and 37°C); Homo sapiens [Zha 2008]
- 0.0223 mM for ADP-D-ribose (wild type enzyme, at pH 7.0 and 37°C); Homo sapiens [Zha 2008]
- 0.0223 mM for ADP-ribose (pH 7.0, 37°C, wild-type enzyme); Homo sapiens [Zha 2008]
- 0.023 mM for ADP-ribose (37°C, pH 8.0, AtNUDT6); Arabidopsis thaliana [Ogawa 2005]
- 0.0231 mM for ADP-D-ribose (mutant enzyme E166Q, at pH 7.0 and 37°C); Homo sapiens [Zha 2008]
- 0.0232 mM for ADP-ribose (37°C, pH 8.0, AtNUDT7); Arabidopsis thaliana [Ogawa 2005]
- 0.0257 mM for ADP-D-ribose (mutant enzyme E116Q, at pH 7.0 and 37°C); Homo sapiens [Zha 2008]
- 0.0258 mM for ADP-ribose; Arabidopsis sp. [Jambunathan 2006]
- 0.027 mM for ADP-ribose (25°C, pH 7.6, mutant enzyme R81Q); Thermus thermophilus [Ooga 2005]
- 0.0274 mM for ADP-ribose (37°C, pH 8.0, AtNUDT10); Arabidopsis thaliana [Ogawa 2005]
- 0.0279 mM for ADP-D-ribose (mutant enzyme R111Q, at pH 7.0 and 37°C); Homo sapiens [Zha 2008]
- 0.031 mM for ADPribose (mutant enzyme D126N, in presence of Mg2+); Thermus thermophilus [Yoshiba 2004]
- 0.032 mM for ADP-ribose (pH 7.0, 37°C); Homo sapiens [Yang 2000]
- 0.036 mM for ADP-ribose (25°C, pH 7.6, mutant enzyme E73Q); Thermus thermophilus [Ooga 2005]
- 0.036 mM for ADP-ribose (at pH 10.0 and 37°C); Homo sapiens [Ito 2011]
- 0.038 mM for ADP-ribose (pH 9.0, 37°C); Mus musculus [Yang 2000]
- 0.038 mM for ADPribose; Oryctolagus cuniculus [Doherty 1962]
- 0.0389 mM for ADP-D-ribose (mutant enzyme E93Q, at pH 7.0 and 37°C); Homo sapiens [Zha 2008]
- 0.04 mM for ADPribose; Saccharomyces cerevisiae [Dunn 1999]
- 0.0402 mM for ADP-D-ribose (mutant enzyme E115Q, at pH 7.0 and 37°C); Homo sapiens [Zha 2008]
- 0.043 mM for ADP-ribose (25°C, pH 7.6, mutant enzyme E85Q); Thermus thermophilus [Ooga 2005]
- 0.0434 mM for ADP-D-ribose (mutant enzyme D164A, at pH 7.0 and 37°C); Homo sapiens [Zha 2008]
- 0.044 mM for ADPribose (mutant enzyme E129Q, in presence of Mg2+); Thermus thermophilus [Yoshiba 2004]
- 0.045 mM for 2''-O-acetyl-ADP-ribose (at pH 7.5 and 37°C); Mus musculus [Rafty 2002]
- 0.0456 mM for ADP-D-ribose (mutant enzyme D133N, at pH 7.0 and 37°C); Homo sapiens [Zha 2008]
- 0.0463 mM for ADP-D-ribose (mutant enzyme C139A, at pH 7.0 and 37°C); Homo sapiens [Zha 2008]
- 0.048 mM for ADP-D-ribose (at pH 7.5 and 37°C); Mus musculus [Rafty 2002]
- 0.05 mM for ADP-ribose (25°C, pH 7.6, mutant enzyme T155A); Thermus thermophilus [Ooga 2005]
- 0.05-0.1 mM for ADPribose (ADPRibase II); Rattus norvegicus [Canales 1995]
- 0.053 mM for ADP-ribose (wild-type, pH 7.5, temperature not specified in the publication); Danio rerio [Rodrigues 2012]
- 0.058 mM for ADPribose (mutant enzyme D128N, in presence of Mg2+); Thermus thermophilus [Yoshiba 2004]
- 0.06 mM for ADP-ribose (25°C, pH 7.6, mutant enzyme T110A); Thermus thermophilus [Ooga 2005]
- 0.06 mM for ADP-ribose (pH 7.5, 37°C); Homo sapiens [Gasmi 1999]
- 0.06 mM for ADP-ribose (wild-type, pH 7.5, 37°C); Homo sapiens [Cabezas 2015]
- 0.063 mM for ADPribose; Haemophilus influenzae [Dunn 1999]
- 0.065 mM for ADP-ribose (37°C, pH 8.0, ADP-ribose pyrophosphatase Slr0920); Synechocystis sp. [Okuda 2005]
- 0.067 mM for ADPribose; Escherichia coli [Dunn 1999]
- 0.0702 mM for ADP-D-ribose (mutant enzyme E112Q, at pH 7.0 and 37°C); Homo sapiens [Zha 2008]
- 0.071 mM for ADP-ribose (mutant H97A, pH 7.5, temperature not specified in the publication); Danio rerio [Rodrigues 2012]
- 0.071 mM for ADPribose (mutant enzyme E127Q, in presence of Mg2+); Thermus thermophilus [Yoshiba 2004]
- 0.077 mM for ADP-ribose (mutant F37Y, pH 7.5, 37°C); Homo sapiens [Cabezas 2015]
- 0.078 mM for ADP-ribose (mutant H111N, pH 7.5, 37°C); Homo sapiens [Cabezas 2015]
- 0.083 mM for ADP-mannose (pH 7.0, 37°C); Homo sapiens [Yang 2000]
- 0.0879 mM for ADP-D-ribose (mutant enzyme D133A, at pH 7.0 and 37°C); Homo sapiens [Zha 2008]
- 0.09 mM for ADP-ribose (25°C, pH 7.6, mutant enzyme Y99F); Thermus thermophilus [Ooga 2005]
- 0.09 mM for ADPribose (mutant enzyme E86Q, in presence of Mg2+); Thermus thermophilus [Yoshiba 2004]
- 0.094 mM for ADP-ribose (mutant C253A, pH 7.5, 37°C); Homo sapiens [Cabezas 2015]
- 0.094 mM for ADPribose (pH 9.5, 37°C); Synechococcus sp. [Okuda 2004]
- 0.1 mM for ADP-ribose (25°C, pH 7.6, mutant enzyme E86Q); Thermus thermophilus [Ooga 2005]
- 0.1 mM for ADP-ribose (25°C, pH 7.6, mutant enzyme S153A); Thermus thermophilus [Ooga 2005]
- 0.1084 mM for ADP-D-ribose (mutant enzyme R84Q, at pH 7.0 and 37°C); Homo sapiens [Zha 2008]
- 0.11 mM for ADP-ribose (25°C, pH 7.6, mutant enzyme E82Q); Thermus thermophilus [Ooga 2005]
- 0.11 mM for ADP-ribose (25°C, pH 7.6, wild-type enzyme); Thermus thermophilus [Ooga 2005]
- 0.11 mM for ADP-ribose (37°C, pH 8.0, ADP-ribose pyrophosphatase Sll1054); Synechocystis sp. [Okuda 2005]
- 0.11 mM for ADPribose (wild-type enzyme, in presence of Mg2+); Thermus thermophilus [Yoshiba 2004]
- 0.114 mM for ADPribose; Bacillus subtilis [Dunn 1999]
- 0.115 mM for ADP-ribose (mutant R43A, pH 7.5, 37°C); Homo sapiens [Cabezas 2015]
- 0.1197 mM for ADP-D-ribose (mutant enzyme R196Q, at pH 7.0 and 37°C); Homo sapiens [Zha 2008]
- 0.12 mM for ADP-ribose (25°C, pH 7.6, mutant enzyme R18Q); Thermus thermophilus [Ooga 2005]
- 0.1265 mM for ADP-D-ribose (mutant enzyme W46A, at pH 7.0 and 37°C); Homo sapiens [Zha 2008]
- 0.1271 mM for ADP-D-ribose (mutant enzyme Q82A, at pH 7.0 and 37°C); Homo sapiens [Zha 2008]
- 0.1283 mM for ADP-D-ribose (mutant enzyme L98A, at pH 7.0 and 37°C); Homo sapiens [Zha 2008]
- 0.13 mM for ADP-ribose (mutant L196A, pH 7.5, 37°C); Homo sapiens [Cabezas 2015]
- 0.14 mM for ADP-ribose (25°C, pH 7.6, mutant enzyme R27Q); Thermus thermophilus [Ooga 2005]
- 0.14 mM for ADP-ribose (mutant H111A, pH 7.5, 37°C); Homo sapiens [Cabezas 2015]
- 0.1497 mM for ADP-D-ribose (mutant enzyme W28A/W46A, at pH 7.0 and 37°C); Homo sapiens [Zha 2008]
- 0.154 mM for ADP-mannose (pH 9.0, 37°C); Mus musculus [Yang 2000]
- 0.169 mM for ADPribose; Homo sapiens [Kim 1998]
- 0.18 mM for ADPribose; Homo sapiens [Lin 2001]
- 0.184 mM for ADP-D-ribose (mutant enzyme W28A, at pH 7.0 and 37°C); Homo sapiens [Zha 2008]
- 0.19 mM for cADP-ribose (wild-type, pH 7.5, temperature not specified in the publication); Danio rerio [Rodrigues 2012]
- 0.2 mM for ADP-ribose (mutant Q27H, pH 7.5, 37°C); Homo sapiens [Cabezas 2015]
- 0.2 mM for cADP-ribose (mutant C253A, pH 7.5, 37°C); Homo sapiens [Cabezas 2015]
- 0.204 mM for ADP-ribose (pH 8.0); Autographa californica multiple nucleopolyhedrovirus [Ge 2007]
- 0.215 mM for ADPribose (mutant enzyme E82Q, in presence of Zn2+); Thermus thermophilus [Yoshiba 2004]
- 0.24 mM for ADP-ribose (25°C, pH 7.6, mutant enzyme Q52A); Thermus thermophilus [Ooga 2005]
- 0.25 mM for ADP-ribose (pH 9.0, 25°C); Thermus thermophilus [Wakamatsu 2008]
- 0.29 mM for ADP-ribose (25°C, pH 7.6, mutant enzyme E108Q); Thermus thermophilus [Ooga 2005]
- 0.29 mM for ADP-ribose (37°C, pH 8.0, ADP-ribose pyrophosphatase Slr1134); Synechocystis sp. [Okuda 2005]
- 0.29 mM for ADP-ribose (mutant N110A, pH 7.5, 37°C); Homo sapiens [Cabezas 2015]
- 0.3 mM for FAD (pH 7.5, 25°C); Thermus thermophilus [Wakamatsu 2008]
- 0.31 mM for ADP-ribose (25°C, pH 7.6, mutant enzyme L68A); Thermus thermophilus [Ooga 2005]
- 0.3213 mM for ADP-D-ribose (mutant enzyme R51Q, at pH 7.0 and 37°C); Homo sapiens [Zha 2008]
- 0.325 mM for ADPribose (mutant enzyme E86Q, in presence of Zn2+); Thermus thermophilus [Yoshiba 2004]
- 0.33 mM for FAD (pH 9.0, 25°C); Thermus thermophilus [Wakamatsu 2008]
- 0.34 mM for ADPribose; Methanocaldococcus jannaschii [Sheikh 1998, Dunn 1999]
- 0.35 mM for CDP-choline (wild-type, pH 7.5, 37°C); Homo sapiens [Cabezas 2015]
- 0.36 mM for ADPribose (mutant enzyme E82Q, in presence of Mg2+); Thermus thermophilus [Yoshiba 2004]
- 0.37 mM for ADPribose (wild-type enzyme, in presence of Zn2+); Thermus thermophilus [Yoshiba 2004]
- 0.4 mM for ADP-ribose (25°C, pH 7.6, mutant enzyme E63Q); Thermus thermophilus [Ooga 2005]
- 0.4 mM for ADP-ribose (25°C, pH 7.6, mutant enzyme Y28Q); Thermus thermophilus [Ooga 2005]
- 0.42 mM for ADP-ribose (25°C, pH 7.6, mutant enzyme H33A); Thermus thermophilus [Ooga 2005]
- 0.43 mM for CDP-choline (mutant F37Y, pH 7.5, 37°C); Homo sapiens [Cabezas 2015]
- 0.46 mM for ADPribose 2'-phosphate; Methanocaldococcus jannaschii [Sheikh 1998]
- 0.46 mM for cADP-ribose (mutant F37A/L196F/C253A, pH 7.5, 37°C); Homo sapiens [Cabezas 2015]
- 0.47 mM for CDP-choline (mutant L196A, pH 7.5, 37°C); Homo sapiens [Cabezas 2015]
- 0.5 mM for CDP-choline (mutant C253A, pH 7.5, 37°C); Homo sapiens [Cabezas 2015]
- 0.52 mM for ADP-ribose (pH 7.5, 25°C); Thermus thermophilus [Wakamatsu 2008]
- 0.65 mM for ADP-ribose (25°C, pH 7.6, mutant enzyme R54Q); Thermus thermophilus [Ooga 2005]
- 0.69 mM for ADP-ribose (25°C, pH 7.6, mutant enzyme S102A); Thermus thermophilus [Ooga 2005]
- 0.76 mM for 2',3'-cAMP (wild-type, pH 7.5, temperature not specified in the publication); Danio rerio [Rodrigues 2012]
- 0.78 mM for cADP-ribose (wild-type, pH 7.5, 37°C); Homo sapiens [Cabezas 2015]
- 0.97 mM for CDP-choline (mutant F37A, pH 7.5, 37°C); Homo sapiens [Cabezas 2015]
- 1.05 mM for 2',3'-cAMP (mutant N110A, pH 7.5, 37°C); Homo sapiens [Cabezas 2015]
- 1.1 mM for GDP-ribose (25°C, pH 7.6, wild-type enzyme); Thermus thermophilus [Ooga 2005]
- 1.15 mM for ADP-ribose (mutant F37A, pH 7.5, 37°C); Homo sapiens [Cabezas 2015]
- 1.15 mM for ADP-ribose (mutant F37A/L196A, pH 7.5, 37°C); Homo sapiens [Cabezas 2015]
- 1.2 mM for ADP-ribose (mutant F37A/L196F/C253A, pH 7.5, 37°C); Homo sapiens [Cabezas 2015]
- 1.24 mM for ADP-ribose (25°C, pH 7.6, mutant enzyme I19A); Thermus thermophilus [Ooga 2005]
- 1.25 mM for 2',3'-cAMP (mutant H111A, pH 7.5, 37°C); Homo sapiens [Cabezas 2015]
- 1.25 mM for CDP-choline (mutant F37A/L196A, pH 7.5, 37°C); Homo sapiens [Cabezas 2015]
- 1.36 mM for CDP-ribose (25°C, pH 7.6, wild-type enzyme); Thermus thermophilus [Ooga 2005]
- 1.5 mM for CDP-choline (mutant F37A/L196F, pH 7.5, 37°C); Homo sapiens [Cabezas 2015]
- 1.6 mM for ADP-ribose (mutant F37A/L196F, pH 7.5, 37°C); Homo sapiens [Cabezas 2015]
- 1.7 mM for 2',3'-cAMP (mutant H97A, pH 7.5, temperature not specified in the publication); Danio rerio [Rodrigues 2012]
- 1.7 mM for CDP-choline (mutant F37A/L196F/C253A, pH 7.5, 37°C); Homo sapiens [Cabezas 2015]
- 1.8 mM for 2',3'-cAMP (mutant H111N, pH 7.5, 37°C); Homo sapiens [Cabezas 2015]
- 11 mM for CDP-choline (mutant F210A, pH 7.5, 37°C); Homo sapiens [Cabezas 2015]
- 12 mM for CDP-choline (wild-type, pH 7.5, temperature not specified in the publication); Danio rerio [Rodrigues 2012]
- 19 mM for ADP (mutant H97A, pH 7.5, temperature not specified in the publication); Danio rerio [Rodrigues 2012]
- 2 mM for CDP-glycerol (wild-type, pH 7.5, temperature not specified in the publication); Danio rerio [Rodrigues 2012]
- 2.1 mM for ADP-ribose (mutant F210A, pH 7.5, 37°C); Homo sapiens [Cabezas 2015]
- 2.3 mM for 2',3'-cAMP (mutant Q27H, pH 7.5, 37°C); Homo sapiens [Cabezas 2015]
- 2.4 mM for 2',3'-cAMP (wild-type, pH 7.5, 37°C); Homo sapiens [Cabezas 2015]
- 2.5 mM for 2',3'-cAMP (mutant F37Y, pH 7.5, 37°C); Homo sapiens [Cabezas 2015]
- 2.6 mM for 2',3'-cAMP (mutant C253A, pH 7.5, 37°C); Homo sapiens [Cabezas 2015]
- 2.65 mM for ADP (wild-type, pH 7.5, temperature not specified in the publication); Danio rerio [Rodrigues 2012]
- 2.7 mM for CDP-choline (mutant H111N, pH 7.5, 37°C); Homo sapiens [Cabezas 2015]
- 2.7 mM for CDP-choline (mutant Q27H, pH 7.5, 37°C); Homo sapiens [Cabezas 2015]
- 3.16 mM for ADP-glucose (25°C, pH 7.6, wild-type enzyme); Thermus thermophilus [Ooga 2005]
- 3.4 mM for 2',3'-cAMP (mutant L196A, pH 7.5, 37°C); Homo sapiens [Cabezas 2015]
- 3.9 mM for CDP-ethanolamine (wild-type, pH 7.5, temperature not specified in the publication); Danio rerio [Rodrigues 2012]
- 31 mM for CDP-ethanolamine (mutant H97A, pH 7.5, temperature not specified in the publication); Danio rerio [Rodrigues 2012]
- 4 mM for CDP-choline (mutant N110A, pH 7.5, 37°C); Homo sapiens [Cabezas 2015]
- 4.8 mM for 2',3'-cAMP (mutant F37A/L196A, pH 7.5, 37°C); Homo sapiens [Cabezas 2015]
- 43 mM for CDP-choline (mutant H97A, pH 7.5, temperature not specified in the publication); Danio rerio [Rodrigues 2012]
- 5.1 mM for 2',3'-cAMP (mutant F37A, pH 7.5, 37°C); Homo sapiens [Cabezas 2015]
- 5.2 mM for 2',3'-cAMP (mutant F37A/L196F/C253A, pH 7.5, 37°C); Homo sapiens [Cabezas 2015]
- 6.3 mM for CDP-glycerol (mutant H97A, pH 7.5, temperature not specified in the publication); Danio rerio [Rodrigues 2012]
- 7.1 mM for 2',3'-cAMP (mutant F37A/L196F, pH 7.5, 37°C); Homo sapiens [Cabezas 2015]
- 7.5 mM for CDP-choline (mutant H111A, pH 7.5, 37°C); Homo sapiens [Cabezas 2015]
- 7.6 mM for 2',3'-cAMP (mutant F210A, pH 7.5, 37°C); Homo sapiens [Cabezas 2015]
- 7.6 mM for 2',3'-cAMP (mutant R43A, pH 7.5, 37°C); Homo sapiens [Cabezas 2015]
- 9 mM for CDP-choline (mutant R43A, pH 7.5, 37°C); Homo sapiens [Cabezas 2015]

References:
[Kim 1980] Kim, Y.P.; Kahng, J.B.; Choi, J.Y. Adenosine diphosphate ribose pyrophosphohydrolase in human skin (1980), J. Dermatol., 7, 11-15.
[Wu 1978] Wu, J.M.; Lennon, M.B.; Suhadolnik, R.J. Catabolism of NAD+ in rabbit reticulocyte lysates (1978), Biochim. Biophys. Acta, 520, 588-597.
[Doherty 1962] Doherty, M.D.; Morrison, J.F. The hydrolysis of adenosine diphosphate ribose by a specific phosphohydrolase of rabbit-muscle extracts (1962), Biochim. Biophys. Acta, 65, 364-366.
[Bernet 1994] Bernet, D.; Pinto, R.M.; Costas, M.J.; Canales, J.; Cameselle, J.C. Rat liver mitochondrial ADP-ribose pyrophosphatase in the matrix space with low Km for free ADP-ribose (1994), Biochem. J., 299, 679-682.
[Sheikh 1998] Sheikh, S.; O'Handley, S.F.; Dunn, C.A.; Bessman, M.J. Identification and characterization of the nudix hydrolase from the archaeon, Methanococcus jannaschii, as a highly specific ADP-ribose pyrophosphatase (1998), J. Biol. Chem., 273, 20924-20928.
[Kim 1998] Kim, J.S.; Kim, W.Y.; Rho, H.W.; Park, J.W.; Park, B.H.; Han, M.K.; Kim, U.H.; Kim, H.R. Purification and characterization of adenosine diphosphate ribose pyrophosphatase from human erythrocytes (1998), Int. J. Biochem. Cell Biol., 30, 629-638.
[Dunn 1999] Dunn, C.A.; OæHandley, S.F.; Frick, D.N.; Bessman, M.J. Studies on the ADP-ribose pyrophosphatase subfamily of the nudix hydrolases and tentative identification of trgB, a gene associated with tellurite resistance (1999), J. Biol. Chem., 274, 32318-32324.
[Ribeiro 1995] Ribeiro, J.M.; Cameselle, J.C.; Fernandez, A.; Canales, J.; Pinto, R.M.; Costas, M.J. Inhibition of ADP-ribose pyrophosphatase-I by nitric-oxide-generating systems: a mechanism linking nitric oxide to processes dependent on free ADP-ribose (1995), Biochem. Biophys. Res. Commun., 213, 1075-1081.
[Fernandez 1996] Fernandez, A.; Ribeiro, J.M.; Costas, M.J.; Pinto, R.M.; Canales, J.; Cameselle, J.C. Specific ADP-ribose pyrophosphatase from Artemia cysts and rat liver: effects of nitroprusside, fluoride and ionic strength (1996), Biochim. Biophys. Acta, 1290, 121-127.
[Canales 1995] Canales, J.; Pinto, R.M.; Costas, M.J.; Hernandez, M.T.; Miro, A.; Bernet, D.; Fernandez, A.; Cameselle, J.C. Rat liver nucleoside diphosphosugar or diphosphoalcohol pyrophosphatase different from nucleotide pyrophosphatase or phosphodiesterase I: substrate specificities of Mg2+- and/or Mn2+-depeneent hydrolases acting on ADP-ribose (1995), Biochim. Biophys. Acta, 1246, 167-177.
[Ribeiro 1997] Ribeiro, J.M.; Agudo, A.; Costas, M.J.; Cameselle, J.C. Rat liver ADP-ribose pyrophosphatase-I as an in vitro target of the acetaminophen metabolite N-acetyl-p-benzoquinoneimine (1997), Biochim. Biophys. Acta, 1336, 403-4o8.
[Ribeiro 1999] Ribeiro, J.M.; Costas, M.J.; Cameselle, J.C. ADP-ribose pyrophosphatase-I partially purified from livers of rats overdosed with acetaminophen reveals enzyme inhibition in vivo reverted in vitro by dithiothreitol (1999), J. Biochem. Mol. Toxicol., 13, 171-177.
[Gasmi 1999] Gasmi, L.; Cartwright, J.L.; McLennan, A.G. Cloning, expression and characterization of YSA1H, a human adenosine 5'-diphosphosugar pyrophosphatase possessing a MutT motif (1999), Biochem. J., 344, 331-337.
[Yoshiba 2003] Yoshiba, S.; Nakagawa, N.; Masui, R.; Shibata, T.; Inoue, Y.; Yokoyama, S.; Kuramitsu, S. Overproduction, crystallization and preliminary diffraction data of ADP-ribose pyrophosphatase from Thermus thermophilus HB8 (2003), Acta Crystallogr. Sect. D, 59, 1840-1842.
[Gabelli 2002] Gabelli, S.B.; Bianchet, M.A.; Ohnishi, Y.; Ichikawa, Y.; Bessman, M.J.; Amzel, L.M. Mechanism of the Escherichia coli ADP-ribose pyrophosphatase, a Nudix hydrolase (2002), Biochemistry, 41, 9279-9285.
[Ribeiro 2001] Ribeiro, J.M.; Carloto, A.; Costas, M.J.; Cameselle, J.C. Human placenta hydrolases active on free ADP-ribose: an ADP-sugar pyrophosphatase and a specific ADP-ribose pyrophosphatase (2001), Biochim. Biophys. Acta, 1526, 86-94.
[Lin 2001] Lin, S.; Gasmi, L.; Xie, Y.; Ying, K.; Gu, S.; Wang, Z.; Jin, H.; Chao, Y.; Wu, C.; Zhou, Z.; Tang, R.; Mao, Y.; McLennan, A.G. Cloning, expression and characterisation of a human Nudix hydrolase specific for adenosine 5'-diphosphoribose (ADP-ribose) (2001), Biochim. Biophys. Acta, 1594, 127-135.
[Okuda 2004] Okuda, K.; Nishiyama, Y.; Morita, E.H.; Hayashi, H. Identification and characterization of NuhA, a novel Nudix hydrolase specific for ADP-ribose in the cyanobacterium Synechococcus sp. PCC 7002 (2004), Biochim. Biophys. Acta, 1699, 245-252.
[Yang 2000] Yang, H.; Slupska, M.M.; Wei, Y.F.; Tai, J.H.; Luther, W.M.; Xia, Y.R.; Shih, D.M.; Chiang, J.H.; Baikkalov, C.; Fitz-Gibbon, S.; Phan, I.T.; Conrad, A.; Miller, J.H. Cloning and characterization of a new member of nudix hydrolases from human and mouse (2000), J. Biol. Chem., 275, 8844-8853.
[Perraud 2003] Perraud, A.L.; Shen, B.; Dunn, C.A.; Rippe, K.; Smith, M.K.; Bessman, M.J.; Stoddard, B.L.; Scharenberg, A.M. NUDT9, a member of the Nudix hydrolase family, is an evolutionarily conserved mitochondrial ADP-ribose pyrophosphatase (2003), J. Biol. Chem., 278, 1794-1801.
[Yoshiba 2004] Yoshiba, S.; Ooga, T.; Nakagawa, N.; Shibata, T.; Inoue, Y.; Yokoyama, S.; Kuramitsu, S.; Masui, R. Structural insights into the Thermus thermophilus ADP-ribose pyrophosphatase mechanism via crystal structures with the bound substrate and metal (2004), J. Biol. Chem., 279, 37163-37174.
[Ooga 2005] Ooga, T.; Yoshiba, S.; Nakagawa, N.; Kuramitsu, S.; Masui, R. Molecular mechanism of the Thermus thermophilus ADP-ribose pyrophosphatase from mutational and kinetic studies (2005), Biochemistry, 44, 9320-9329.
[Carloto 2006] Carloto, A.; Costas, M.J.; Cameselle, J.C.; McLennan, A.G.; Ribeiro, J.M. The specific, submicromolar-K(m) ADP-ribose pyrophosphatase purified from human placenta is enzymically indistinguishable from recombinant NUDT9 protein, including a selectivity for Mn(2+) as activating cation and increase in K(m) for ADP-ribose, both eli (2006), Biochim. Biophys. Acta, 1760, 1545-1551.
[Okuda 2005] Okuda, K.; Hayashi, H.; Nishiyama, Y. Systematic characterization of the ADP-ribose pyrophosphatase family in the Cyanobacterium Synechocystis sp. strain PCC 6803 (2005), J. Bacteriol., 187, 4984-4991.
[Ogawa 2005] Ogawa, T.; Ueda, Y.; Yoshimura, K.; Shigeoka, S. Comprehensive analysis of cytosolic Nudix hydrolases in Arabidopsis thaliana (2005), J. Biol. Chem., 280, 25277-25283.
[Jambunathan 2006] Jambunathan, N.; Mahalingam, R. Analysis of Arabidopsis growth factor gene 1 (GFG1) encoding a nudix hydrolase during oxidative signaling (2006), Planta, 224, 1-11.
[Yu 2007] Yu, H.N.; Song, E.K.; Yoo, S.M.; Lee, Y.R.; Han, M.K.; Yim, C.Y.; Kwak, J.Y.; Kim, J.S. Activation of NUDT5, an ADP-ribose pyrophosphatase, by nitric oxide-mediated ADP-ribosylation (2007), Biochem. Biophys. Res. Commun., 354, 764-768.
[Wakamatsu 2008] Wakamatsu, T.; Nakagawa, N.; Kuramitsu, S.; Masui, R. Structural basis for different substrate specificities of two ADP-ribose pyrophosphatases from Thermus thermophilus HB8 (2008), J. Bacteriol., 190, 1108-1117.
[Zha 2008] Zha, M.; Guo, Q.; Zhang, Y.; Yu, B.; Ou, Y.; Zhong, C.; Ding, J. Molecular mechanism of ADP-ribose hydrolysis by human NUDT5 from structural and kinetic studies (2008), J. Mol. Biol., 379, 568-578.
[Huang 2008] Huang, N.; Sorci, L.; Zhang, X.; Brautigam, C.A.; Li, X.; Raffaelli, N.; Magni, G.; Grishin, N.V.; Osterman, A.L.; Zhang, H. Bifunctional NMN adenylyltransferase/ADP-ribose pyrophosphatase: structure and function in bacterial NAD metabolism (2008), Structure, 16, 196-209.
[Ge 2007] Ge, J.; Wei, Z.; Huang, Y.; Yin, J.; Zhou, Z.; Zhong, J. AcMNPV ORF38 protein has the activity of ADP-ribose pyrophosphatase and is important for virus replication (2007), Virology, 361, 204-211.
[Ito 2011] Ito, R.; Sekiguchi, M.; Setoyama, D.; Nakatsu, Y.; Yamagata, Y.; Hayakawa, H. Cleavage of oxidized guanine nucleotide and ADP sugar by human NUDT5 protein (2011), J. Biochem., 149, 731-738.
[Zha 2006] Zha, M.; Zhong, C.; Peng, Y.; Hu, H.; Ding, J. Crystal structures of human NUDT5 reveal insights into the structural basis of the substrate specificity (2006), J. Mol. Biol., 364, 1021-1033.
[Okazaki 2012] Okazaki, N.; Adachi, M.; Tamada, T.; Kurihara, K.; Ooga, T.; Kamiya, N.; Kuramitsu, S.; Kuroki, R. Crystallization and preliminary neutron diffraction studies of ADP-ribose pyrophosphatase-I from Thermus thermophilus HB8 (2012), Acta Crystallogr. Sect. F, 68, 49-52.
[Cabezas 2015] Cabezas, A.; Ribeiro, J.; Rodrigues, J.; Lopez-Villamizar, I.; Fernandez, A.; Canales, J.; Pinto, R.; Costas, M.; Cameselle, J. Molecular bases of catalysis and ADP-ribose preference of human Mn2+-dependent adpribose/CDP-alcohol diphosphatase and conversion by mutagenesis to a preferential cyclic ADP-ribose phosphohydrolase (2015), PLoS ONE, 10, e0118680.
[Rodrigues 2012] Rodrigues, J.; Fernandez, A.; Canales, J.; Cabezas, A.; Ribeiro, J.; Costas, M.; Cameselle, J. Characterization of Danio rerio Mn2+-dependent ADP-ribose/CDP-alcohol diphosphatase, the structural prototype of the ADPRibase-Mn-like protein family (2012), PLoS ONE, 7, e42249.
[Rafty 2002] Rafty, L.A.; Schmidt, M.T.; Perraud, A.L.; Scharenberg, A.M.; Denu, J.M. Analysis of O-acetyl-ADP-ribose as a target for Nudix ADP-ribose hydrolases (2002), J. Biol. Chem., 277, 47114-47122.
[Arimori 2011] Arimori, T.; Tamaoki, H.; Nakamura, T.; Kamiya, H.; Ikemizu, S.; Takagi, Y.; Ishibashi, T.; Harashima, H.; Sekiguchi, M.; Yamagata, Y. Diverse substrate recognition and hydrolysis mechanisms of human NUDT5 (2011), Nucleic Acids Res., 39, 8972-8983.
[Furuike 2016] Furuike, Y.; Akita, Y.; Miyahara, I.; Kamiya, N. ADP-ribose pyrophosphatase reaction in crystalline state conducted by consecutive binding of two manganese (II) ions as cofactors (2016), Biochemistry, 55, 1801-1812 .
[Ribeiro 2018] Ribeiro, J.M.; Canales, J.; Cabezas, A.; Rodrigues, J.R.; Pinto, R.M.; Lopez-Villamizar, I.; Costas, M.J.; Cameselle, J.C. Specific cyclic ADP-ribose phosphohydrolase obtained by mutagenic engineering of Mn2+-dependent ADP-ribose/CDP-alcohol diphosphatase (2018), Sci. Rep., 8, 1036 .
[Debar 2023] Debar, L.; Ishak, L.; Moretton, A.; Anoosheh, S.; Morel, F.; Jenninger, L.; Garreau-Balandier, I.; Vernet, P.; Hofer, A.; van den Wildenberg, S.; Farge, G. NUDT6 and NUDT9, two mitochondrial members of the NUDIX family, have distinct hydrolysis activities (2023), Mitochondrion, 71, 93-103.